A KEGG ortholog group

Pathways:
* Viral replication (map03240)

Functional classification:
* KEGG Orthology (KO) > Brite Hierarchies > Viral protein families > Viral proteins
* Viral proteins > dsDNA viruses > Poxviridae

The ortholog described above: Poxviridae primase D5
KEGG ortholog K25267
Symbol: D5R

References:
* Hutin S et al. Domain Organization of Vaccinia Virus Helicase-Primase D5. J Virol 90:4604-4613 (2016) PMID:26912611
